N-Methylscopolamine
Danio rerio, Comparative Toxicogenomics Database, MeSH D019832

N-Methylscopolamine binds to protein:
- chrm2a (PMID 12411408)
